Pivotal role for glycogen synthase kinase–3 in hematopoietic stem cell homeostasis in mice
Pivotal role for glycogen synthase kinase–3 in hematopoietic stem cell homeostasis in mice. Jian Huang, et al. J Clin Invest. 2009 Dec 1;119(12):3519-3529. PMC2786808, F8

Inhibition of GSK-3 activates Wnt and mTOR signaling. In the canonical Wnt pathway, GSK-3 and β-catenin bind to the Axin complex, along with APC. GSK-3 phosphorylates β-catenin, targeting it for rapid destruction. Wnt binding to the Fz/Lrp receptor complex causes inhibition of GSK-3, which in turn stabilizes β-catenin and activates Wnt target genes that promote progenitor proliferation and self renewal. In PI3K/PTEN-regulated pathways, growth factors (GFs) bind to surface receptors and activate PI3K, leading to activation of Akt, whereas PTEN inhibits activation of Akt. Once activated, Akt phosphorylates and inhibits GSK-3. GSK-3 phosphorylates Tsc2, inhibiting the mTOR pathway. Thus, inhibition of GSK-3 activates mTOR and promotes proliferation and exit from the LT-HSC pool. Inhibition of GSK-3 thus activates distinct downstream signaling pathways that have opposing functions in HSC renewal and differentiation.

Candidate Homo sapiens genes, from OCR of the figure and alias matching: PTEN, APC, TSC1, TSC2, MTOR
